Organism: Homo sapiens

Regulation collected from pathway and interaction resources:
WAS (Actin nucleation-promoting factor WAS) activates [this gene product] [ACSN, Cui2007, HINT, InnateDB, NetPath, SPIKE, Wang; PMID 10467124, 10511705, 12054568, 14749719, 16293614, 16702231, 8625410, 9843499, 12769847, 35768435, 24872192, 19643989, 17145710]
ARPC4 ([this gene product]/3 complex subunit 4) acts on [this gene product] [HINT, HPRD, REACH, Wang; PMID 11721045, 11741539, 26496610, 32548263, 32661131, 33961781, 35271311, 38267598, 22125478]
WASF1 (Actin-binding protein WASF1) activates [this gene product] [ACSN, HPRD, Wang; PMID 10467124, 10511705, 12054568, 14749719, 16293614, 16702231, 8625410, 9843499, 15834156]
WASF2 (Actin-binding protein WASF2) activates [this gene product] [ACSN, HPRD, Wang; PMID 10467124, 10511705, 12054568, 14749719, 16293614, 16702231, 8625410, 9843499, 9889097]
WASL (Actin nucleation-promoting factor WASL) activates [this gene product] [ACSN, SPIKE, Wang; PMID 10467124, 10511705, 12054568, 14749719, 16293614, 16702231, 8625410, 9843499, 15834156]
PAK1 (Serine/threonine-protein kinase PAK 1) activates [this gene product] [ACSN, Cui2007, Wang; PMID 10467124, 10511705, 12054568, 14749719, 16293614, 16702231, 8625410, 9843499]
MAP3K14 (Mitogen-activated protein kinase kinase kinase 14) acts on [this gene product] [PhosphoSite, REACH, RLIMS-P, iPTMnet; PMID 21097841, 25601402, 27872092, 33755220, 30456391]
CTTN (Src substrate cortactin) activates [this gene product] [HINT, Wang; PMID 12732638, 26496610, 35271311]
BMP15 (Bone morphogenetic protein 15) activates [this gene product] [SignaLink3; PMID 16446785, 23331499]
BMP2 (Bone morphogenetic protein 2) activates [this gene product] [SignaLink3; PMID 16446785, 23331499]
BMP7 (Bone morphogenetic protein 7) activates [this gene product] [SIGNOR, SignaLink3; PMID 16446785, 23331499]
GDF1 (Embryonic growth/differentiation factor 1) activates [this gene product] [SignaLink3; PMID 16446785, 23331499]
GDF11 (Growth/differentiation factor 11) activates [this gene product] [SIGNOR, SignaLink3; PMID 16446785, 23331499]
INHBA (Inhibin beta A chain) activates [this gene product] [SignaLink3; PMID 16446785, 23331499]
GRB2 (Growth factor receptor-bound protein 2) activates [this gene product] [SPIKE, Wang; PMID 17145710]
WIPF1 (WAS/WASL-interacting protein family member 1) activates [this gene product] [NetPath, Wang; PMID 19643989]
Signalling regulators without a cited paper, each activates [this gene product]: ABI1, ABI2, BRK1, CYFIP2, ENAH, NCKAP1, RPS4X [Wang]; CDKN1A [Cui2007, Wang]
Signalling regulators without a cited paper, each acts on [this gene product]: PLK4 [PhosphoSite]
AR (Androgen receptor) regulates transcription of [this gene product] [HTRIdb; PMID 20610535]
Transcription factors without a cited paper, each regulates transcription of [this gene product]: E2F1 [PAZAR, RegNetwork, TRED, DoRothEA confidence A]
Small molecules without a cited paper, each acts on [this gene product]: 36462 [CancerDrugsDB]
Phosphorylation at Tyr202 by MAP3K14 [PhosphoSite]
Phosphorylation at Thr237 by MAP3K14 [PhosphoSite, REACH, RLIMS-P; PMID 25601402, 30456391]; PLK4 [PhosphoSite]
Phosphorylation at Thr238 by MAP3K14 [PhosphoSite, REACH; PMID 30456391]; PLK4 [PhosphoSite]
Binding partners, no direction known: ACTC1 [HPRD, SPIKE; PMID 12019562, 16189514]; ACTR3 [Cui2007, HINT, HPRD, Wang; PMID 11721045, 11741539, 26496610, 32548263, 32661131, 33961781, 35271311, 38267598]; ACTR3B [HINT, IntAct, SPIKE; PMID 17353931, 33961781, 35271311, 17145710]; ARPC1A [HINT, Wang; PMID 26496610, 26655834, 33961781, 35271311]; ARPC1B [HINT, HPRD, SPIKE, Wang; PMID 11721045, 11741539, 20404198, 26496610, 26655834, 32548263, 32661131, 33961781, 35271311, 38267598, 16189514]; ARPC2 [HINT, Wang; PMID 26496610, 35271311, 38267598]; ARPC3 [HINT, Wang; PMID 26496610, 33961781, 35271311, 38267598]; ARPC5 [HINT, HPRD, Wang; PMID 11721045, 11741539, 26496610, 26655834, 32548263, 32661131, 35271311]; HCLS1 [HPRD, SPIKE; PMID 12534372, 16713569]; IL9 [Cui2007, Wang]

Intercellular roles and location: ecm, intracellular, ligand
NetPath pathways: Epidermal growth factor receptor (EGFR); Kit Receptor
SignaLink pathways: TGF

Target: ACTR2
Identifier: P61160
Protein name: Actin-related protein 2